YdcR regulon
Delftia acidovorans SPH-1, RegPrecise 3

Regulator family: GntR/MocR
Regulator locus tag: Daci_2454
Regulog: YdcR - Comamonadaceae
Regulator type: Transcription factor
Size: 1 genes in 1 operons
Method: comparative genomics reconstruction; positions are relative to the first gene's start codon

Regulated operons:
- COG0348. Site: ATCTGATACGGTCGA-(9)-ATCTGCTGCTACCGC at -130 (score 8.6). Genes: COG0348 (Daci_2449): Polyferredoxin.
